EC 1.1.3.37: D-arabinono-1,4-lactone oxidase

Reaction catalysed:
- D-arabinono-1,4-lactone + O2 = dehydro-D-arabinono-1,4-lactone + H2O2 + H(+)
Other names: D-arabinono-gamma-lactone oxidase
Class: Oxidoreductases (EC 1.-.-.-) > Acting on the CH-OH group of donors (EC 1.1.-.-) > With oxygen as acceptor (EC 1.1.3.-)
Rhea reactions: D-arabinono-1,4-lactone + O2 = dehydro-D-arabinono-1,4-lactone + H2O2 + H(+) (RHEA:23756)
Cofactors recorded on its proteins: FAD (9)
Pathways recorded on its proteins:
- Cofactor biosynthesis; D-erythroascorbate biosynthesis; dehydro-D-arabinono-1,4-lactone from D-arabinose (9)

Swiss-Prot proteins (9 in 9 organisms):
- Candida albicans (strain SC5314 / ATCC MYA-2876) (Yeast): ALO1 (O93852)
- Candida glabrata (strain ATCC 2001 / BCRC 20586 / JCM 3761 / NBRC 0622 / NRRL Y-65 / CBS 138) (Yeast) (Nakaseomyces glabratus): ALO1 (Q6FS20)
- Debaryomyces hansenii (strain ATCC 36239 / CBS 767 / BCRC 21394 / JCM 1990 / NBRC 0083 / IGC 2968) (Yeast) (Torulaspora hansenii): ALO1 (Q6BZA0)
- Eremothecium gossypii (strain ATCC 10895 / CBS 109.51 / FGSC 9923 / NRRL Y-1056) (Yeast) (Ashbya gossypii): ALO1 (Q752Y3)
- Kluyveromyces lactis (strain ATCC 8585 / CBS 2359 / DSM 70799 / NBRC 1267 / NRRL Y-1140 / WM37) (Yeast) (Candida sphaerica): ALO1 (Q6CSY3)
- Neurospora crassa (strain ATCC 24698 / 74-OR23-1A / CBS 708.71 / DSM 1257 / FGSC 987): alo-1 (Q7SGY1)
- Saccharomyces cerevisiae (strain ATCC 204508 / S288c) (Baker's yeast): ALO1 (P54783)
- Schizosaccharomyces pombe (strain 972 / ATCC 24843) (Fission yeast): alo1 (Q9HDX8)
- Yarrowia lipolytica (strain CLIB 122 / E 150) (Yeast) (Candida lipolytica): ALO1 (Q6CG88)
